Methionine
Pimephales promelas, Comparative Toxicogenomics Database, MeSH D008715

Effects on cell and tissue processes:
- [N-(1,3-dimethylbutyl)-N'-phenyl-p-phenylenediamine quinone affects amino acid metabolic process] which results in increased abundance of Methionine, in Liver (PMID 37451416)
- [N-(1,3-dimethylbutyl)-N'-phenyl-p-phenylenediamine quinone affects amino acid metabolic process] which results in increased abundance of Methionine, in Gills (PMID 37451416)
